Reaction: 2 H(+) + butanoate + NADPH = 2-methylpropanal + NADP(+) + H2O
Mass and charge balanced.
Compounds:
- H(+) (MNXM1; mnx:PROTON), H, charge 1, SMILES [H+]
- butanoate (MNXM458; chebi:17968), C4H7O2, charge -1, SMILES CCCC(=O)[O-]
- NADPH (MNXM738702; chebi:57783), C21H26N7O17P3, charge -4, SMILES NC(=O)C1=CN([C@@H]2O[C@H](COP(=O)([O-])OP(=O)([O-])OC[C@H]3O[C@@H](N4C=NC5=C4N=CN=C5N)[C@H](OP(=O)([O-])[O-])[C@@H]3O)[C@@H](O)[C@H]2O)C=CC1
- 2-methylpropanal (MNXM5189; chebi:48943), C4H8O, charge 0, SMILES CC(C)C=O
- NADP(+) (MNXM5; chebi:58349), C21H25N7O17P3, charge -3, SMILES NC(=O)C1=CC=C[N+]([C@@H]2O[C@H](COP(=O)([O-])OP(=O)([O-])OC[C@H]3O[C@@H](N4C=NC5=C4N=CN=C5N)[C@H](OP(=O)([O-])[O-])[C@@H]3O)[C@@H](O)[C@H]2O)=C1
- H2O (WATER; mnx:WATER), H2O, charge 0, SMILES [H]O[H]

The same reaction in each source database:
- ModelSEED: H2O + NADP + isobutanal = NADPH + 2 H+ + Butyrate

Names: aldehyde dehydrogenase [NAD(P)+]; ALDEHYDE-DEHYDROGENASE-NADORNOP+-RXN.c.metaexp.BUTYRIC_ACID_CPD-7000_NADP_NADPH; ALDH; aldehyde:NAD(P)+ oxidoreductase; aldehyde dehydrogenase [NAD(P)(+)]
EC numbers: 1.2.1.5 (aldehyde dehydrogenase [NAD(P)(+)])
Source identifiers: ModelSEED rxn36392
MetaNetX MNXR181709
